Pathway figure: An aziridine intermediate occurs in the proposed biosynthetic pathway of 2-aminoisobutyric acid and is formed from l-valine in an oxidation reaction catalyzed by TqaL, which can also accept other branched-chain amino acids as substrates
Paper: Discovery
of Noncanonical Iron and 2-Oxoglutarate
Dependent Enzymes Involved in C–C and C–N Bond Formation
in Biosynthetic Pathways. Yaoyao Shen, et al. ACS Bio Med Chem Au. 2025 Apr 16;5(2). PMC12006828, F17

Caption: (A) An aziridine intermediate occurs in the proposed biosynthetic pathway of 2-aminoisobutyric acid and is formed from l-valine in an oxidation reaction catalyzed by TqaL, which can also accept other branched-chain amino acids as substrates. (B) Possible reaction mechanism of Fe/2OG enzyme TqaL
